Nitrogen metabolism (pathway)

ModelSEED model template for Gram-positive bacteria, version 7. Each reaction is followed by the functional roles that bring it into a model.

NAD + 2 L-Glutamate <=> NADH + 2-Oxoglutarate + L-Glutamine + H+ (rxn00069; conditional)
NADP + 2 L-Glutamate <=> NADPH + 2-Oxoglutarate + L-Glutamine + H+ (rxn00085; conditional)
  requires: Glutamate synthase [NADPH] small chain (EC 1.4.1.13) AND Glutamate synthase [NADPH] large chain (EC 1.4.1.13)
H2O + NAD + L-Glutamate <=> NADH + NH3 + 2-Oxoglutarate + H+ (rxn00182; conditional)
  requires: NAD-specific glutamate dehydrogenase (EC 1.4.1.2), large form OR NAD-specific glutamate dehydrogenase (EC 1.4.1.2) OR NAD-specific glutamate dehydrogenase (EC 1.4.1.2), eukaryotic type
H2O + NADP + L-Glutamate <=> NADPH + NH3 + 2-Oxoglutarate + H+ (rxn00184; conditional)
  requires: NADP-specific glutamate dehydrogenase (EC 1.4.1.4) OR Glutamate synthase [NADPH] small chain (EC 1.4.1.13) OR Glutamate synthase [NADPH] large chain (EC 1.4.1.13)
H+ + H2CO3 <=> H2O + CO2 (rxn00102; conditional)
  requires: Carbonic anhydrase (EC 4.2.1.1) OR (Carbonic anhydrase, alpha class (EC 4.2.1.1) AND Carbonic anhydrase, beta class (EC 4.2.1.1))
H2O + NAD + NH3 <=> NADH + 2 H+ + Hydroxylamine (rxn00109; conditional)
  requires: Hydroxylamine reductase (EC 1.7.-.-) OR hydroxylamine reductase (EC 1.7.99.1)
H2O + 2 ATP + CO2 + NH3 => 2 ADP + Phosphate + 3 H+ + Carbamoylphosphate (rxn00113; conditional)
  requires: CTP synthase (EC 6.3.4.2)
ATP + Carbamate => ADP + Carbamoylphosphate (rxn01016; conditional)
H2O + Cytochrome c3+ + NO <=> 2 H+ + Nitrite + Cytochrome c2+ (rxn00567; conditional)
3 NADH + 5 H+ + Nitrite => 2 H2O + 3 NAD + NH3 (rxn00568; conditional)
  requires: Nitrite reductase probable electron transfer 4Fe-S subunit (EC 1.7.1.4) AND Nitrite reductase [NAD(P)H] small subunit (EC 1.7.1.4) AND Nitrite reductase probable [NAD(P)H] subunit (EC 1.7.1.4) AND Nitrite reductase [NAD(P)H] large subunit (EC 1.7.1.4)
NADH [cytosol] + H+ [cytosol] + 2 NO [extracellular] => H2O [cytosol] + NAD [cytosol] + Nitrous oxide [extracellular] (rxn01806; conditional)
  requires: Nitric-oxide reductase (EC 1.7.99.7), quinol-dependent OR Anaerobic nitric oxide reductase flavorubredoxin OR (Nitric-oxide reductase subunit C (EC 1.7.99.7) AND Nitric-oxide reductase subunit B (EC 1.7.99.7))
H+ + H2CO3 + Cyanate <=> CO2 + Carbamate (rxn02529; conditional)
  requires: Cyanate hydratase (EC 4.2.1.104)
2 H+ + Carbamate => CO2 + NH3 (rxn05064; spontaneous)
  requires: Cyanate hydratase (EC 4.2.1.104)
2 H2O + NH3 + 6 Cytochrome c3+ <=> 8 H+ + Nitrite + 6 Cytochrome c2+ (rxn03978; conditional)
3 NADPH + 5 H+ + Nitrite => 2 H2O + 3 NADP + NH3 (rxn00569; conditional)
  requires: Nitrite reductase probable electron transfer 4Fe-S subunit (EC 1.7.1.4) AND Nitrite reductase [NAD(P)H] small subunit (EC 1.7.1.4) AND Nitrite reductase probable [NAD(P)H] subunit (EC 1.7.1.4) AND Nitrite reductase [NAD(P)H] large subunit (EC 1.7.1.4)
H2O + NO + Oxidized azurin <=> 2 H+ + Nitrite + Reduced azurin (rxn05890; conditional)
  requires: Copper-containing nitrite reductase (EC 1.7.2.1)
H2O + Nitrite + 2 Oxidizedferredoxin <=> 2 H+ + Nitrate + 2 Reducedferredoxin (rxn05894; conditional)
  requires: ferredoxin-nitrate reductase OR ferredoxin---nitrate reductase (EC 1.7.7.2)
H2O + NAD + Nitrite <=> NADH + H+ + Nitrate (rxn00571; conditional)
H2O + NADP + Nitrite <=> NADPH + H+ + Nitrate (rxn00572; conditional)
8 H+ + Nitrite + 6 Reducedferredoxin => 2 H2O + NH3 + 6 Oxidizedferredoxin (rxn05893; conditional)
  requires: Ferredoxin--nitrite reductase (EC 1.7.7.1)
16 H2O + 16 ATP + N2 + 8 Reducedferredoxin => 16 ADP + 16 Phosphate + 2 NH3 + 6 H+ + 8 Oxidizedferredoxin + H2 (rxn06874; conditional)
  requires: Nitrogenase (iron-iron) beta chain (EC 1.18.6.1) AND Nitrogenase (iron-iron) delta chain (EC 1.18.6.1) AND Nitrogenase (iron-iron) reductase and maturation protein AnfH AND Nitrogenase (molybdenum-iron) beta chain (EC 1.18.6.1) AND Nitrogenase (molybdenum-iron) alpha chain (EC 1.18.6.1) AND Nitrogenase (molybdenum-iron) reductase and maturation protein NifH AND Nitrogenase (iron-iron) alpha chain (EC 1.18.6.1)